MNXR173897: 1-acylglycerol-3-phosphate O-acyltransferase

Reaction: L-PHOSPHATIDATE (MNXM1107832) + ACP (MNXM740696) = ACYL-SN-GLYCEROL-3P (MNXM491067) + Acyl-[acyl-carrier protein] (MNXM729096)
Not balanced or not checked.
Compounds:
- L-PHOSPHATIDATE (MNXM1107832; seedM:cpd27368), C5H5O8P*2, charge -2, SMILES [*]C(=O)OC[C@H](COP(=O)([O-])[O-])OC([*])=O
- ACP (MNXM740696; seedM:cpd11493)
- ACYL-SN-GLYCEROL-3P (MNXM491067; seedM:cpd22235), C4H6O7P*, charge -2, SMILES [*]C(=O)OC[C@@H](O)COP(=O)([O-])[O-]
- Acyl-[acyl-carrier protein] (MNXM729096; seedM:cpd11628)
EC numbers: 2.3.1.51 (1-acylglycerol-3-phosphate O-acyltransferase)

The same reaction in each source database:
- ModelSEED rxn16846 (1-acylglycerol-3-phosphate O-acyltransferase; 1-ACYLGLYCEROL-3-P-ACYLTRANSFER-RXN.c): Acyl-[acyl-carrier protein] + ACYL-SN-GLYCEROL-3P = ACP + L-PHOSPHATIDATE
- ModelSEED rxn16847 (1-acylglycerol-3-phosphate O-acyltransferase; 1-ACYLGLYCEROL-3-P-ACYLTRANSFER-RXN.p): Acyl-[acyl-carrier protein] + ACYL-SN-GLYCEROL-3P = ACP + L-PHOSPHATIDATE
- ModelSEED rxn37647 (1-acylglycerol-3-phosphate O-acyltransferase; 1-ACYLGLYCEROL-3-P-ACYLTRANSFER-RXN.m): Acyl-[acyl-carrier protein] + ACYL-SN-GLYCEROL-3P = ACP + L-PHOSPHATIDATE
- ModelSEED rxn37648 (1-acylglycerol-3-phosphate O-acyltransferase; 1-ACYLGLYCEROL-3-P-ACYLTRANSFER-RXN.r): Acyl-[acyl-carrier protein] + ACYL-SN-GLYCEROL-3P = ACP + L-PHOSPHATIDATE
- ModelSEED rxn37649 (1-acylglycerol-3-phosphate O-acyltransferase; 1-ACYLGLYCEROL-3-P-ACYLTRANSFER-RXN.v): Acyl-[acyl-carrier protein] + ACYL-SN-GLYCEROL-3P = ACP + L-PHOSPHATIDATE
- ModelSEED rxn37864 (1-acylglycerol-3-phosphate O-acyltransferase; 1-ACYLGLYCEROL-3-P-ACYLTRANSFER-RXN.e): Acyl-[acyl-carrier protein] + ACYL-SN-GLYCEROL-3P = ACP + L-PHOSPHATIDATE
